EDN1 (Homo sapiens): relations recorded in NCI Pathway Interaction Database
Pathway Commons derived these pairs by rule from the database's reactions. Any PMIDs belong to those reactions, and may not test the pair.

EDN1 catalyses a step that follows the step catalysed by PIP5K1A [PMID 1319997, 2558572, 3144974, 8474027, 15143197, 16452634 and 1 more].